Pathway figure: Endoreduplication cycle control in plants
Paper: Elucidating the functional role of endoreduplication in tomato fruit development. Christian Chevalier, et al. Ann Bot. 2011 May;107(7):1159-1169. PMC3091799, Fig. 2
Candidate Homo sapiens genes, from OCR of the figure and alias matching: CDK11B, CYCS, CDK1, CDKL2, CDKL4, CDK17, CDK16, E2F8, CDK20, CDKL3, E2F4, CDKL1, E2F5, CDK19, CDK7, E2F6, CDK13, CDK9, CDK11A, CDK15, WEE1, CDK8, E2F3, CDK14, E2F1, CDK10, CDKL5, CDK6, CDK12, CDK3, E2F2, CDK4, CDK18, E2F7, CDK2, CDK5

Caption: Schematic representation of endoreduplication cycle control in plants. The arrest of mitotic activity in endoreduplicating tissues originates from the inactivation of the mitotic CDKB1/CYCA2;3 complex (proposed as being the mitosis inducing factor, MIF). This inactivation may be achieved by fixation of a CDK inhibitor (KRP) and subsequent release of the cyclin moiety that is degraded by the APCCCS52A/26S proteasome pathway. During the endocycle, an active CDKA/CYCD complex associates and phosphorylates the retinoblastoma protein (Rb). The G → S transition occurs due to the release of the E2F transcription factor which is necessary for the transcription of S-phase-related genes, in particular the A-type cyclins (CYCA). At the G → S transition, the CDKA/CYCD complex is likely to be inhibited by KRP; CYCD is then degraded and CDKA can now associate with S-phase cyclins. In early S, the induced CYCA3;1 associates with CDKA in a complex that is necessary for the progression throughout the S phase. At the end of the S phase, CYCA3;1 is degraded by the APCCCS52A/26S proteasome pathway; CDKA is then released and available for a new round of the endoreduplication cycle. In early G, CDKA is inactivated by the inhibitory phosphorylation mediated by WEE1 as to allow a proper cell growth prior to commit to another round of DNA synthesis.
